Possible Homo sapiens genes, matched automatically to the figure's text: TLR2, TANK, JAK2
Possible Mus musculus genes, matched automatically to the figure's text: Tlr2, Tank, Ps, pn, pk, Jak2

Caption: Innate antiviral immune responses and viral counteraction during FMDV infection. Coevolution between FMDV and its hosts has led the virus to adopt a number of strategies for limiting the antiviral immune response. For example, it is able to interfere with viral RNA detection by acting on the RIG-I, MDA5, LGP2 and NOD2 sensors via its Lpro, 2B, 2C, 3A, 3B and 3C proteins. FMDV also antagonises the host immune response by targeting proteins involved in signal transduction, such as MAVS, RIP2, NEMO and TBK1, interacting via its VP0, VP3, VP1, Lpro, 2B, 2C, 3A and 3C proteins. In addition, Lpro protein of FMDV degrades IRF3 and IRF7, while 2B and 3A target only IRF3. MAPK pathway is restricted by the action of VP1, while NF-kB pathway is impacted by VP1, Lpro, 2C and 3A. FMDV also counteracts JAK/STAT pathway via VP3/JAK interaction and by preventing nuclear translocation of STAT dimers through 3C. At a nuclear level, Lpro, 3C and 3D are involved in the inhibition of host translation factors, while VP4 and 2B negatively regulate ISG transcription. Golgi apparatus-associated molecular transport complexes are subverted by 2B and 2C, and some antiviral proteins, such as PKR, are degraded by 3C. Created with BioRender.com (accessed on 15 August 2022).
Paper: Foot-and-Mouth Disease Virus: Molecular Interplays with IFN Response and the Importance of the Model. Morgan Sarry, et al. Viruses. 2022 Oct;14(10):2129. PMC9610432, F4
Pathway figure: Foot-and-Mouth Disease Virus: Molecular Interplays with IFN Response and the Importance of the Model
